microRNA: hsa-miR-144-3p
Species: Homo sapiens
Database: DIANA-TarBase

Experimentally supported targets (38):
ABCA5, ABT1, ARRDC4, ATP1B1, BTAF1, CACNB2, CAMSAP2, CCNT2, CDYL2, CXCL12, DHX36, EP300, ERRFI1, FNDC3A, HNRNPF, HSPH1, IL1RAP, ITGA6, MAP1A, NOTCH1, PDCD4, PSMD7, RANBP9, RAP2B, RIN2,
SAT1, SIAH2, SNN, SPPL2A, TP53INP1, TPD52, TXNDC16, VAT1L, WDFY3, ZBTB1, ZNF207, ZNF800, ZNF805
